Organism: Prochlorococcus marinus (strain NATL1A)

Sub-pathway: chorismate from D-erythrose 4-phosphate and phosphoenolpyruvate
Step 2 of 7: 3-dehydroquinate synthase, gene aroB (NATL1_07421), UniProt A2C1E0, EC 4.2.3.4
  7-phospho-2-dehydro-3-deoxy-D-arabino-heptonate = 3-dehydroquinate + phosphate [RHEA:21968]
  Cofactors: Co(2+), Zn(2+), NAD(+)
  Location: Cytoplasm
  Evidence for the pathway: by sequence model
Step 3 of 7: 3-dehydroquinate dehydratase, gene aroQ (NATL1_04381), UniProt A2C0J2, EC 4.2.1.10
  3-dehydroquinate = 3-dehydroshikimate + H2O [RHEA:21096]
  Function: Catalyzes a trans-dehydration via an enolate intermediate.
  Evidence for the pathway: by sequence model
Step 7 of 7: Chorismate synthase, gene aroC (NATL1_03041), UniProt A2C058, EC 4.2.3.5
  5-O-(1-carboxyvinyl)-3-phosphoshikimate = chorismate + phosphate [RHEA:21020]
  Cofactors: FMNH2
  Evidence for the pathway: by sequence model

Pathway: chorismate biosynthesis (metabolic intermediate biosynthesis) in Prochlorococcus marinus (strain NATL1A).
